Pathway figure: Targeting mitochondria metabolism for cancer therapy
Paper: Targeting mitochondria metabolism for cancer therapy. Samuel E Weinberg, et al. Nat Chem Biol. 2015 Jan;11(1):9-15. PMC4340667, F4
Candidate Homo sapiens genes, from OCR of the figure and alias matching: MTHFD1, SOD1, MTHFD2, SOD2

Caption: Mitochondrial ETC generates superoxide (O2•−) that can be converted into hydrogen peroxide (H2O2) by SOD2 or traverse through voltage-dependent anion channels (VDACs) into the cytosol. Subsequently, SOD1 converts superoxide into H2O2 to activate redox-dependent signaling. Mitochondrial ROS are necessary for cancer cell proliferation. Thus, mitochondrial-targeted antioxidants are effective in decreasing cancer cell proliferation. Mitochondria prevent accumulation of ROS to levels that would be detrimental to mitochondrial metabolism by increasing antioxidant capacity. NADPH is necessary to maintain the antioxidant function of glutathione peroxidase (GPXs) and thioredoxin reductase (TrxR). Mitochondria maintain redox balance by using SHMT2 and MTHFD2, enzymes in one-carbon metabolism, indicating that this pathway may be a therapeutic target.
